Peroxisome biogenesis disorder
KEGG disease H00205
Category: Inherited metabolic disorder, Peroxisomal disease

Peroxisome biogenesis disorder (PBD) is a group of lethal disorders caused by mutation of peroxisomal biogenesis factor (PEX) genes. PBDs fall into 4 main phenotypic classes; Zellweger syndrome (ZS), neonatal adrenoleukodystrophy (NALD), Infantile Refsum disease (IRD), and rhizomelic chondrodysplasia punctata (RCDP1). Zellweger syndrome is the most severe form and results in neurological dysfunction, craniofacial abnormalities, eye abnormalities, hepatomegaly, and chondrodysplasia punctata. The patients of NALD and IRD have similar symptoms, but they survive considerably longer than ZS. NALD is the intermediate form and IRD is the mildest form.

[Genes]
* (PBD1A/1B) PEX1 (peroxisomal biogenesis factor 1)
* (PBD2A/2B) PEX5 (peroxisomal biogenesis factor 5)
* (PBD3A/3B) PEX12 (peroxisomal biogenesis factor 12)
* (PBD4A/4B) PEX6 (peroxisomal biogenesis factor 6)
* (PBD5A/5B) PEX2 (peroxisomal biogenesis factor 2)
* (PBD6A/6B) PEX10 (peroxisomal biogenesis factor 10)
* (PBD7A/7B) PEX26 (peroxisomal biogenesis factor 26)
* (PBD8A/8B) PEX16 (peroxisomal biogenesis factor 16)
* (PBD9B) PEX7 (peroxisomal biogenesis factor 7)
* (PBD10A/10B) PEX3 (peroxisomal biogenesis factor 3)
* (PBD11A/11B) PEX13 (peroxisomal biogenesis factor 13)
* (PBD12A) PEX19 (peroxisomal biogenesis factor 19)
* (PBD13A) PEX14 (peroxisomal biogenesis factor 14)
* (PBD14B) PEX11B (peroxisomal biogenesis factor 11 beta)

[Pathways]
* Peroxisome (hsa04146)

[Drugs]
* Cholic acid

[Subgroups]
* Zellweger syndrome (ZS)
* Adrenoleukodystrophy, neonatal (NALD)
* Infantile Refsum disease (IRD)
* Heimler syndrome (HS)
* Rhizomelic chondrodysplasia punctata (RCDP1)

[Classification]
* Human diseases in ICD-11 classification > 05 Endocrine, nutritional or metabolic diseases > Metabolic disorders > Inborn errors of metabolism > 5C57  Peroxisomal diseases

[Cross-references]
* ICD-11: 5C57.0
* MeSH: D018901

[References]
* Steinberg SJ et al. Peroxisome biogenesis disorders. Biochim Biophys Acta 1763:1733-48 (2006) doi:10.1016/j.bbamcr.2006.09.010
* Faust PL et al. Peroxisome biogenesis disorders: the role of peroxisomes and metabolic dysfunction in developing brain. J Inherit Metab Dis 28:369-83 (2005) doi:10.1007/s10545-005-7059-y
* Wanders RJ and Waterham HR. Peroxisomal disorders I: biochemistry and genetics of peroxisome biogenesis disorders. Clin Genet 67:107-33 (2005) doi:10.1111/j.1399-0004.2004.00329.x
